Nek2 Kinase Signaling in Malaria, Bone, Immune and Kidney Disorders to Metastatic Cancers and Drug Resistance: Progress on Nek2 Inhibitor Development
Nek2 Kinase Signaling in Malaria, Bone, Immune and Kidney Disorders to Metastatic Cancers and Drug Resistance: Progress on Nek2 Inhibitor Development. Dibyendu Dana, et al. Molecules. 2022 Jan;27(2):347. PMC8779408, F2

Role of upstream signal transduction regulators of Nek2 kinase in centrosome disjunction and separation. During interphase stage of the cell cycle, Nek2 remains in an inactive state as a complex of PP1 and hippo pathway regulators MST2/hSav1 via SARAH domain interactions (Mardin, Fry, Nature Cell Biology 2010); this is mediated through PP1 dephosphorylation antagonism. At the onset of mitosis, activated PLK1 phosphorylates MST2 kinase, thereby releasing the PP1 antagonism switch and promoting active phosphorylated Nek2 kinase enrichment at the centrosome. Active Nek2 then phosphorylates centrosome linker proteins, cNAP1 and rootletin, and mediates centrosome disjunction and separation. Another important regulator of Nek2 kinase is CIP2A, which directly binds and enhances Nek2 activity, independent of PP1 involvement.

Automatic matches of the figure's words to Homo sapiens gene names (unchecked): CIP2A, PLK1, NEK2, CEP68
Automatic matches of the figure's words to Mus musculus gene names (unchecked): Cip2a, Plk1, Nek2, Cep68
